EC 1.1.1.104: 4-oxoproline reductase

Reaction catalysed:
- cis-4-hydroxy-L-proline + NAD(+) = 4-oxo-L-proline + NADH + H(+)
Other names: cis-hydroxy-L-proline oxidase
Comments:
- The enzyme, isolated from animals, is specific for 4-oxo-L-proline and cis-4-hydroxy-L-proline.
- It has no activity with trans-4-hydroxy-L-proline.
Class: Oxidoreductases (EC 1.-.-.-) > Acting on the CH-OH group of donors (EC 1.1.-.-) > With NAD(+) or NADP(+) as acceptor (EC 1.1.1.-)
Rhea reactions: cis-4-hydroxy-L-proline + NAD(+) = 4-oxo-L-proline + NADH + H(+) (RHEA:13601)
Pathways recorded on its proteins:
- Amino-acid metabolism (7)
- Siderophore biosynthesis (7)

Swiss-Prot proteins (7 in 7 organisms):
- Aquarana catesbeiana (American bullfrog) (Rana catesbeiana): bdh2 (C1C4R8)
- Bos taurus (Bovine): BDH2 (Q3T046)
- Danio rerio (Zebrafish) (Brachydanio rerio): bdh2 (Q561X9)
- Homo sapiens (Human): BDH2 (Q9BUT1)
- Mus musculus (Mouse): Bdh2 (Q8JZV9)
- Rattus norvegicus (Rat): Bdh2 (D4A1J4)
- Xenopus laevis (African clawed frog): bdh2 (Q3KPT7)
